A logical model


Species
- Tout velu: symbol Ttv; levels 0-1; fixed. Production of heparan sulfate proteoglycans (HSPG) involved in HH movement, such as Dally and Dally-like (DLP), requires Tout-velu (TTV), a heparan sulphate copolymerase. In the absence of TTV activity, HH is only seen in HH-expressing cells, indicating that HH does not move beyond its site of production. HSPGs are needed for HH to reach target cells, while TTV is required for proper diffusion of the cholesterol-modified, membrane-associated HH-Np (Lind et al, 1998; The et al, 1999, Bellaiche et al, 1999, Han et al, 2004, Lin et al, 2004).
- dally-like: symbol Dlp; levels 0-1. The heparan sulfate proteoglycan Dally and DLP are the substrates for TTV and are involved in HH movement signalling (Han et al, 2003). During mesoderm specification, Bap expression is strikingly reduced in dally or dlp knockout embryos (Han et al., 2003). DLP is required for full-strength HH signalling, but does not affect the range over which HH spreads (Eugster et al, 2007).
- division abnormally delayed: symbol Dally; levels 0-1. The heparan sulfate proteoglycanDivision Abnormally Delayed (DALLY) and Dally-like (DLP) are the substrates for TTV and are involved in HH signalling (Han et al, 2003). Activated by HH signalling in the wild type, bap expression is strikingly reduced in dally or dlp knockout embryos (Han et al., 2003). In wing development, loss of function of DALLY and DLP is similar to a typical loss of HH function. Both DALLY and DLP are required for full-strength HH signaling, but do not affect the range over which HH spreads (Eugster et al, 2007).
- Rasp: levels 0-1; fixed. Skinny Hedgehog or Rasp likely palmitoylates Hedgehog (HH), a modification essential for its activity. Rasp is a 12-transmembrane protein with similarities to acyltransferases, encoded by a segment-polarity gene. Reduction or loss of Rasp function thus reduces the hydrophobicity of HH, consistent with a loss of NH2- terminal palmitoylation and with a role for Rasp function in palmitate transfer (Chamoun et al, 2001).
- Shifted: symbol Shf; levels 0-1; fixed. shifted (shf) mutations decrease the range and level of HH signaling (Glise et al, 2005; Gorfinkiel et al, 2005) SHF acts upstream of CI stabilization, while PTC acts downstream from SHF in HH pathway. SHF is required for normal range of movement of cholesterol modified HH in the wing disc. Secreted SHF controls the stability (accumulation) and movement of HH through direct interaction with HH.
- interference hedgehog: symbol iHog; levels 0-1; fixed. Interference Hog (IHOG) is a receptor for Hedgehog (HH) (McLellan et al, 2006) that facilitates the binding of HH to Patched (PTC). IHOG is a type I transmembrane glycoprotein, containing immunoglobulin (Ig) domains and fibronectin type III (FNIII) domains on its N-terminus (Yao et al, 2006, Wilson, 2006).
- Brother of iHog: symbol Boi; levels 0-1; fixed. Brother of iHog (BOI), like IHOG, functions as a receptor for Hedgehog (HH). BOI is a member of a larger family of HH-binding proteins that includes IHOG (Yao et al, 2006; Wilson et al, 2006).
- Dispatched: symbol Dsp; levels 0-1; fixed. Dispatched (DISP) is a multi-span transmembrane protein essential for HH trafficking in producing cells. DISP appears to control the release of HH-Np from the produciIng cells. In the absence of DISP function, HH-Np accumulates in the producing cells and fails to move towards receiving cells (Burke et al,, 1999, Ma et al, 2002).
- Lipophorin: levels 0-1; fixed. Lipophorins are lipid-transporting particles that are important for Hedgehog (HH) movement. Lipophorins form a complex with HH and membrane associated and solubilized glypican family members. Interactions between lipophorins and the glypicans are mediated by the heparan sulfate moieties found on glypicans, and these interactions are likely important to HH movement. Lipophorins remain associated with glypicans when they are released from the plasma membrane. The released form of Dally is found in endosomes containing Lipophorin, HH, and the HH receptor PTC (in receiving cells).Lipophorins there
- Hh exterior input: symbol Hh; levels 0-1. Hedgehog (HH) is a segment polarity gene (Nusslein-Volhard and Wieschaus, 1980; Lee et al, 1992) encoding a 47-kD protein that undergoes an intramolecular cleavage to yield a mature, N-terminal signaling polypeptide (Lee et al, 1994). This signaling protein is modified by cholesterol on the C-terminus and palmitoylated on a cysteine near the N-terminus (Porter et al, 1996). This dually lipidated molecule requires the action of Dispatched (Disp) for release from the cell membrane (Ma et al, 2002). Movement to neighboring cells likely involves the glypican family member Dally-like (Dlp) (Desbord
- Pka: symbol Ptc; levels 0-1. Patched (PTC) is a receptor for HH (Chen and Struhl, 1996; Marigo et al, 1996). In the absence of HH binding, PTC suppresses the function of the transmembrane protein SMO (Taipale et al, 2002). PTC may also contributes to the control of the processing of lipophorin (Alyers et al, 2009). In the embryo imaginal discs, the distribution of HH in receiving cells is regulated by the receptor PTC, which is expressed in all anterior compartment cells and is up- regulated by HH signalling (Forbes et al, 1993; Goodrich et al, 1996; Marigo et al, 1996). Up-regulated PTC protein in HH-responding wing cell
- G protein receptor-coupled kinase 2: symbol Gprk2; levels 0-1; fixed. G protein receptor-coupled kinase 2 (GPRK2) participates in the Hedgehog (HH) pathway, likely by contributing to SMO protein phosphorylation in response to HH (Molnar et al, 2007).
- Target of Wingless: symbol Tow; levels 0-1; fixed. The effect of Target of Wingless (TOW) over-expression on HH signalling occurs specifically in HH receiving cells. TOW apparently acts downstream of PTC, upstream of SMO and independently of COS, to destabilize positive pathway members and conversely stabilize negative members, resulting in a repression of all levels of HH signalling. Both ectopic PTC and TOW cause lipophorin accumulation in imaginal discs. Loss of TOW leads to sensitized HH signalling, with a phenotype resembling SU(FU) loss of function. PTC repression of SMO is tentatively mediated by TOW, possibly through regulation of the
- Smoothened: symbol Smo; levels 0-1. The activity of Smoothened (SMO) is regulated by the transmembrane protein Patched (PTC) (Taipale et al, 2002) and the Hedgehog (HH) signalling molecule that binds PTC. In the absence of HH, SMO activity is inhibited. Upon inactivation of PTC by HH binding, SMO recruits a large cytoplasmic complex to its cytoplasmic tail that contains COS (Lum et al, 2003; Jia et al, 2003; Ogden et al, 2003; Hooper, 2003), FU (Robbins et al, 1997; Lum et al, 2003; Ruel et al, 2003), and CI (Sisson et al, 1997; Wang et al, 2000, Zhang et al, 2005). This complex is required for CI-act formation (Zhang et al. 200
- Fused: symbol Fu; levels 0-1. Fused (FU) is a segment polarity gene (Nusslein-Volhard and Wieschaus 1980) that encodes a putative serine- threonine kinase (Preat et al, 1990; Nybakken et al, 2002). FU is a partner for the kinesin-like protein Costa (COS) (Sisson et al, 1997; Robbins et al, 1997; Lum et al., 2003) and participates in the Hedgehog (HH) signal transduction pathway. In the absence of HH stimulation, FU and COS are basally phosphorylated and, together with CI, form a high molecular weight protein complex that binds to microtubules. In the presence of HH stimulation, FU and COS are hyperphosphorylated, and the c
- Costa: symbol Cos; levels 0-1. Costa (COS) is a kinesin-like molecule with no predicted motor function (Sisson et al, 1997; Robbins et al, 1997). In the presence of HH, COS forms a complex with SMO (Lum et al, 2003; Jia et al. 2003; Odgen et al, 2003; Hooper, 2003), and recruits FU and CI with SMO (Sisson et al, 1997; Robbins et al, 1997; Wang et al, 2000; Lum et al, 2003; Zhang et al, 2005). This complex allows the dissociation of CI, leading to its activation and translocation to the nucleus. In the absence of HH binding, FU and COS are basally phosphorylated and, together with CI, form a complex sequestered on microtubul
- Suppressor of Fused: symbol SuFu; levels 0-1. Suppressor of Fused directly binds Cubitus interruptus (CI) (Monnier et al, 1998; Lum et al, 2003) and reduces the abundance (Ohlmeyer and Kalderon, 1998) and nuclear accumulation of CI (Methot and Basler ,2000; Wang et al, 2000). SU(FU) is phosphorylated by FU in response to HH signalling (Lum et al, 2003). In the absence of HH signaling, non phosphorylated SU(FU) binds to CI and thereby prevents nuclear accumulation of CI-act, the activated form of CI. Upon reception of the HH signal, FU is activated and counteracts SU(FU), favouring the activatory CI-act form (Monnier, 1998).
- Shaggy: symbol Sgg; levels 0-1; fixed. Zeste white 3 or Shaggy (Sgg), functions in concert with the protein kinase A (PKA) and casein kinase 1a (CK1a) to promote the phorphorylation of CI (Price and Kalderon 2002; Jia et al. 2002) and its subsequent proteolytic processing into a truncated repressive form. Sgg is scaffolded by COS.
- Protein kinase A: symbol Pka; levels 0-1; fixed; UniProt P12370 Pka-C1. Protein kinase A (PKA) acts at two levels in HH pathway. Phosphorylation of SMO cytoplasmic tail by PKA is important for SMO-mediated recruitment of the cytoplasmic regulatory complex (COS, FU, and CI) (Robbins et al, 1997; Sisson et al, 1997; Wang et al. 2000; Lum et al, 2003; Jia et al, 2003 and 2004; Ogden et al. 2003; Hooper 2003; Ruel et al, 2003; Zhang et al, 2004 and 2005; Apionishev et al, 2005). Phosphorylation of CI by PKA ultimately targets CI for proteolytic processing into a transcriptional repressor CI-rep (Chen et al. 1998; Price and Kalderon 1999).
- Supernumary limbs: symbol Slmb; levels 0-1; fixed. The F-box protein supernumerary limbs (SLMB) functions as an adaptor protein between the ubiquitin ligase complex and substrates to be targeted for ubiquitinylation (Spencer et al, 1998). In the absence of HH, CI phosphorylation enables the recruitment of SLMB(Jia et al, 2005), resulting in CI ubiquitinylation and its proteasome-mediated proteolytic processing into a repressor (Theodosiou et al, 1998; Jiang and Struhl, 1998).
- Casein kinase 1 alpha: symbol CK1a; levels 0-1; fixed. Casein kinase 1a (CK1a) phosphorylates both SMO (Jia et al, 2004; Apionishev et al, 2005; Zhang et al, 2004) and CI (Price and Kalderon, 2002; Jia et al, 2002). Phosphorylation by PKA primes both SMO and CI for subsequent CK1a phosphorylation.
- Ci activator: symbol Ci_act; levels 0-1. Cubitus Interruptus (CI) is the transcriptional effector of the HH pathway (Forbes et al, 1993; Alexandre et al, 1996). Pathway activation is mediated by the full-length CI molecule CI-act (Aza-Blanc et al. 1997). CI directly binds to the other HH pathway components COS (Sisson et al, 1997; Robbins et al, 1997; Wang et al, 2000, Zhang et al., 2005) and SU(FU) (Monnier et al. 1998; Lum et al. 2003).
- Ci repressor: symbol Ci_rep; levels 0-1. Cubitus Interruptus (CI) is the transcriptional effector of the HH pathway (Forbes et al, 1993; Alexandre et al, 1996). Repressor CI activity is mediated by an N-terminal protein fragment CI-rep lacking the carboxy regulatory domain (Aza-Blanc et al. 1997). Proteolysis of CI is initiated by phosphorylation by the protein kinases PKA, SGG and CK1a (Chen et al, 1998; Price and Kalderon, 2002; Jia et al, 2002). Activation of the Hedgehog (HH) pathway abrogates this processing (Aza-Blanc et al. 1997). CI directly binds to the other HH pathway components COS (Sisson et al, 1997; Robbins et al, 1997
- Targets: levels 0-1. HH pathway target genes participate in embryo segmentation, in mesoderm specification, as well as in cardiac cell diversification.

Logical rules
- dally-like: level 1 if Ttv = 1; otherwise 0
   inputs: Tout velu (activates)
- division abnormally delayed: level 1 if Ttv = 1; otherwise 0
   inputs: Tout velu (activates)
- Hh exterior input: level 1 if Dlp = 1 and Dally = 1 and Rasp = 1 and Shf = 1 and iHog = 1 and Boi = 1 and Dsp = 1 and Lipophorin = 1; otherwise 0
   inputs: dally-like (activates), division abnormally delayed (activates), Rasp (activates), Shifted (activates), interference hedgehog (activates), Brother of iHog (activates), Dispatched (activates), Lipophorin (activates)
- Pka: level 1 if Hh = 0; otherwise 0
   inputs: Hh exterior input (inhibits)
- Smoothened: level 1 if Ptc = 0 and Gprk2 = 1 and Tow = 0; otherwise 0
   inputs: Pka (inhibits), G protein receptor-coupled kinase 2 (activates), Target of Wingless (inhibits)
- Fused: level 1 if Smo = 1; otherwise 0
   inputs: Smoothened (activates)
- Costa: level 1 if Smo = 0 and Fu = 0; otherwise 0
   inputs: Smoothened (inhibits), Fused (inhibits)
- Suppressor of Fused: level 1 if Fu = 0; otherwise 0
   inputs: Fused (inhibits)
- Ci activator: level 1 if Cos = 0 or Cos = 1 and SuFu = 0 or Cos = 1 and SuFu = 1 and Sgg = 0 and Pka = 0 and Slmb = 0 or Cos = 1 and SuFu = 1 and Sgg = 0 and Pka = 0 and Slmb = 1 and CK1a = 0 or Cos = 1 and SuFu = 1 and Sgg = 0 and Pka = 1 and Slmb = 0 or Cos = 1 and SuFu = 1 and Sgg = 1 and Slmb = 0; otherwise 0
   inputs: Costa (inhibits), Suppressor of Fused (inhibits), Shaggy (inhibits), Protein kinase A (inhibits), Supernumary limbs (inhibits), Casein kinase 1 alpha (inhibits)
- Ci repressor: level 1 if Cos = 1 and SuFu = 1 and Sgg = 1 and Pka = 1 and Slmb = 1 and CK1a = 1; otherwise 0
   inputs: Costa (activates), Suppressor of Fused (activates), Shaggy (activates), Protein kinase A (activates), Supernumary limbs (activates), Casein kinase 1 alpha (activates)
- Targets: level 1 if Ci_act = 1 and Ci_rep = 0; otherwise 0
   inputs: Ci activator (activates), Ci repressor (inhibits)

This is Hh__Pathway_11Jun2013_0 (SBML model, repository sybila/biodivine-aeon-server).



The precursor of HH is auto-catalytically cleaved to produce an N-terminal (HH-N) and a C- terminal (HH-C) fragments (Lee et al, 1994; Porter et al, 1996b). A cholesterol moiety is covalently attached to the last amino acid of HH-N to create HH-Np, that is responsible for the biological activities of HH proteins (Ingham and McMahon, 2001; Lee et al, 1994; Porter et al, 1996b). The N-terminal region of HH-Np is further modified by addition of palmitate that is essential for its signalling activity (Pepinsky et al, 1998, Wang et al, 2000; Amanai and Jiang, 2001; Chamoun et al, 2001; Lee and Treisman, 2001; Micchelli et al, 2002). We model these aspects by an AND rule (combining inputs from DLP, IHOG, Rasp, DISP, SHF, Lipophorin, BOI and DALLY) attached to the component representing the secreted HH molecule, denoted Hh in our model. Two integral membrane proteins are involved in HH signal reception: Patched and Smoothened. HH binding to its receptor Patched (PTC) relieves PTC-mediated repression of Smoothened (SMO), a serpentine-like membrane protein required for HH signalling (Alcedo et al., 1996; Chen and Struhl, 1996). This allows SMO stabilisation, activation, and phosphorylation by Shaggy (SGG), and downstream signalling through the formation of a protein complex including the serine threonine kinase Fused (FU), the kinesin-like protein Costa (COS), and the protein Suppressor of Fused (SU(FU)), ultimately controlling the post-translational processing of the protein Cubitus interruptus (CI) (Lum et al, 2003). In the absence of HH, COS binds CI directly and sequesters it in the cytoplasm with the help of SUFU. The recruitment of different kinases (Casein kinase 1 alpha, Shaggy, Protein kinase A) then leads to the phosphorylation of CI and to its proteolysis by SLMB. The resulting truncated protein (CI_rep) is released and enters the nucleus, where it has a transcriptional repressing activity. Recent evidence further indicates that SMO is inhibited by TOW, which tentatively mediates the effect of PTC on SMO (Ayers et al, 2009 and 2010). Following SMO activation, the transcription factor CI is phosphorylated and translocated into the nucleus in its entire form, which plays a transcriptional activatory role (CI_act). In the model, a cascade of inhibitions, from HH on PTC, and from PTC on SMO, implements the indirect positive action of HH on SMO. A protein complex including CI, COS, and FU, phosphorylates and thereby inhibits SU(FU), ultimately favouring the CI activatory form and its translocation into the nucleus. We model the roles of the kinases (SGG, PKA, and CK1a), COS and SU(FU) (both needed to recruit the kinases) in the processing of CI in terms of inhibitory interactions on CI_act and activatory interactions on CI_rep (Wilson et al, 2006 and Aikin et al, 2008). Complexes are represented implicitly (they are formed as soon as the components are synthesised or activated), while logical rules define component activity requirements to form CI_act versus CI_rep forms. To explore the dynamic of the pathway, we define two initial states to simulate the presence and the absence of signalling. On one hand, the non binding of HH (level expression 0) triggers a series of signalling cascades that lead to the activation of several kinases (for example SGG, PKA, CK1a, ...) at level of expression 1, which will permit the formation of CI repressor (expressed at level 1), which in turn will inhibit the targets. On the other hand, the presence of HH (level of expression 1) leads to a stable state corresponding to the signalling conditions leading to the formation of CI activator that will activate the targets node (level of expression 1).